Organism: Vibrio cholerae serotype O1 (strain ATCC 39541 / Classical Ogawa 395 / O395)

Member: 2-succinyl-5-enolpyruvyl-6-hydroxy-3-cyclohexene-1-carboxylate synthase, gene menD (VC0395_A1561), UniProt A5F6T1, EC 2.2.1.9
  isochorismate + 2-oxoglutarate + H(+) = 5-enolpyruvoyl-6-hydroxy-2-succinyl-cyclohex-3-ene-1-carboxylate + CO2 [RHEA:25593]
  Cofactors: Mg(2+), Mn(2+), thiamine diphosphate
  Function: Catalyzes the thiamine diphosphate-dependent decarboxylation of 2-oxoglutarate and the subsequent addition of the resulting succinic semialdehyde-thiamine pyrophosphate anion to isochorismate to yield 2-succinyl-5-enolpyruvyl-6-hydroxy-3-cyclohexene-1-carboxylate (SEPHCHC).
  Evidence for the pathway: by sequence model

Sub-pathway: menaquinol from 1,4-dihydroxy-2-naphthoate
Step 2 of 2: Ubiquinone/menaquinone biosynthesis C-methyltransferase UbiE, gene ubiE (VC0395_A2432), UniProt A5F4E5, EC 2.1.1.163, 2.1.1.201
  a 2-demethylmenaquinol + S-adenosyl-L-methionine = a menaquinol + S-adenosyl-L-homocysteine + H(+) [RHEA:42640]
  a 2-methoxy-6-(all-trans-polyprenyl)benzene-1,4-diol + S-adenosyl-L-methionine = a 5-methoxy-2-methyl-3-(all-trans-polyprenyl)benzene-1,4-diol + S-adenosyl-L-homocysteine + H(+) [RHEA:28286]
  Function: Methyltransferase required for the conversion of demethylmenaquinol (DMKH2) to menaquinol (MKH2) and the conversion of 2-polyprenyl-6-methoxy-1,4-benzoquinol (DDMQH2) to 2-polyprenyl-3-methyl-6-methoxy-1,4-benzoquinol (DMQH2).
  Evidence for the pathway: by sequence model

Pathway: menaquinone biosynthesis (quinol/quinone metabolism) in Vibrio cholerae serotype O1 (strain ATCC 39541 / Classical Ogawa 395 / O395).
